Text mining of the figure suggests these Homo sapiens genes: APC, CD70, CD28, CD27, TRAF2

Caption: CD27 Involves in the Immune Response of the Body through the NF-κB Pathway
Paper: The Relationship and Mechanism of CD27 with Coronary Atherosclerotic Heart Disease. Xue Fei Song, et al. Cardiovasc Drugs Ther. 2025 Aug 8;40(3). PMC13171740, F2
Pathway figure: Relationship and Mechanism of CD27 with Coronary Atherosclerotic Heart Disease
